Signalling family: VISTA signalling
Organism: Mus musculus
Source: CellChatDB v2

Ligand -> receptor pairs (+ joins subunits):
Vsir -> Igsf11 (cell-cell contact; KEGG: mmu04514)

Ligand-side genes: Vsir (V-type immunoglobulin domain-containing suppressor of T-cell activation)
Receptor genes: Igsf11 (Immunoglobulin superfamily member 11)